Reaction class: O1a-O2b:*-P1b:C1c-C1c; O7a-O6a:P1b-*:C7a-C6a; P1b-P1b:O7a+*-*+O2b:O1c+O1c+O1c-O1c+O1c+O1c
KEGG reaction class RC00579 (atom-type changes at the reaction centre, the different atoms and the matched atoms)

## Substrate-product pairs
* 3-Phospho-D-glyceroyl phosphate / 2,3-Bisphospho-D-glycerate

## Reactions
* 3-Phospho-D-glyceroyl phosphate <=> 2,3-Bisphospho-D-glycerate (R01662)

## Pathways
* Glycolysis / Gluconeogenesis (rn00010)
* Metabolic pathways (rn01100)

## Orthologs
* bisphosphoglycerate/phosphoglycerate mutase [EC:5.4.2.4 5.4.2.11] (K01837)
